Regulon: L10_leader regulon
Species: Gloeobacter violaceus PCC 7421
Database: RegPrecise 3
Biological process: Ribosome biogenesis
Regulator family: RF00557
Regulog: L10_leader - Cyanobacteria
Regulator type: RNA regulatory element
Size: 2 genes in 1 operons
Method: comparative genomics reconstruction; positions are relative to the first gene's start codon

Regulated operons:
Operon rplJ-rplL
  Element: TTCAACCGAATCCGC... at -160 (score 65.9)
  rplJ (gvip225): 50S ribosomal protein L10
  rplL (gvip226): ribosomal protein L7/L12
